# divIC to yabR operon

Organism: Bacillus subtilis 168
Source: SubtiWiki

Genes in order:
1. divIC (BSU_00620): cell-division protein, member of the divisome
2. yabR (BSU_00630): unknown

Sigma factor: sigD, sigE, sigM, sigW, sigX
